Organism: Homo sapiens
Source: miRTarBase
Content: experimentally tested microRNA to target interactions; genes are those of the organism named

Weak evidence from HITS-CLIP, PMID 19536157 (14):
CSGALNACT1, DMWD, EPGN, GRAP2, ICOSLG, LYRM4, MGAT5, MRPS15, PGD, PMPCA, RGS12, STUM, TRAF2, ZNF549

Weak evidence from HITS-CLIP, PMID 22927820 (2):
EIF2AK2 SPRED1

Weak evidence from HITS-CLIP, PMID 23313552 (87):
MED16, PAPOLG, ZNF329, PNO1, CTSS, IHO1, LRTOMT, MOCS3, GGA2, AGBL5, CCSER2, PGAM5, SLC25A34, CPT1A, SPINDOC, SHOC2, CPE, RAB33B, SFT2D2, SLX4IP, ZBTB8B, CD300LG, ZFP64, TMEM216, TRUB2,
CBFA2T3, MAU2, KIAA1328, GNL3L, ACOT2, CAV1, SCD, ZNF264, DTD2, ZNF486, ALDH1B1, RNF24, AGXT2, LPP, C1orf174, CCDC120, MICA, FNIP1, PER2, DTWD2, EVC, OSMR, NNMT, ERCC1, MMP17,
LUZP2, GEMIN4, NEK4, PNPO, CNBP, GNG4, CCDC38, PRR13, ATXN3, PPIL4, MAPKAPK5, LHX4, MOB1B, AMD1, GPRC5A, OTUD3, BRMS1L, TCTN2, ALG10B, ZSWIM7, ZNF850, GLUL, CACNG8, C5AR2, FYTTD1,
CRIPT, TERF2, SOAT1, CDKAL1, ENPP1, INMT, PDXK, SCNM1, ZNF652, ZMYM1, DARS2, ELP3

Weak evidence from HITS-CLIP, PMID 23706177 (15):
- C1orf210 (chromosome 1 open reading frame 210)
- CDC5L (cell division cycle 5 like)
- CEP104 (centrosomal protein 104)
- DNAH9 (dynein axonemal heavy chain 9)
- HRH4 (histamine receptor H4)
- JAM2 (junctional adhesion molecule 2)
- MACC1 (MET transcriptional regulator MACC1)
- MTX3 (metaxin 3)
- PLAAT3 (phospholipase A and acyltransferase 3)
- PRORP (protein only RNase P catalytic subunit)
- RAB19 (RAB19, member RAS oncogene family)
- RFC2 (replication factor C subunit 2)
- RPL27A (ribosomal protein L27a)
- STAT2 (signal transducer and activator of transcription 2)
- ZFAND4 (zinc finger AN1-type containing 4)

Weak evidence from HITS-CLIP, PMID 23824327 (65):
- NRXN3 (neurexin 3)
- ZNF891 (zinc finger protein 891)
- SRCIN1 (SRC kinase signaling inhibitor 1)
- ZNF770 (zinc finger protein 770)
- GPR75 (G protein-coupled receptor 75)
- SIGLEC9 (sialic acid binding Ig like lectin 9)
- ZNF207 (zinc finger protein 207)
- TMEM170A (transmembrane protein 170A)
- MPV17L (MPV17 mitochondrial inner membrane protein like)
- ENTPD5 (ectonucleoside triphosphate diphosphohydrolase 5)
- TMEM65 (transmembrane protein 65)
- NMUR1 (neuromedin U receptor 1)
- MIDEAS (mitotic deacetylase associated SANT domain protein)
- ZNF783 (zinc finger protein 783)
- UBE2N (ubiquitin conjugating enzyme E2 N)
- CCL22 (C-C motif chemokine ligand 22)
- ZNF583 (zinc finger protein 583)
- ZNF623 (zinc finger protein 623)
- TMEM59 (transmembrane protein 59)
- SLC25A17 (solute carrier family 25 member 17)
- BROX (BRO1 domain and CAAX motif containing)
- FZD4 (frizzled class receptor 4)
- MAK (male germ cell associated kinase)
- DIAPH1 (diaphanous related formin 1)
- ACOX1 (acyl-CoA oxidase 1)
- LILRA2 (leukocyte immunoglobulin like receptor A2)
- PDPN (podoplanin)
- FNBP1 (formin binding protein 1)
- MPHOSPH8 (M-phase phosphoprotein 8)
- WEE1 (WEE1 G2 checkpoint kinase)
- RRM2 (ribonucleotide reductase regulatory subunit M2)
- OGFRL1 (opioid growth factor receptor like 1)
- TNPO3 (transportin 3)
- BRIX1 (biogenesis of ribosomes BRX1)
- PDE12 (phosphodiesterase 12)
- FCHSD1 (FCH and double SH3 domains 1)
- MUC20 (mucin 20, cell surface associated)
- NOM1 (nucleolar protein with MIF4G domain 1)
- DCTN6 (dynactin subunit 6)
- SMIM17 (small integral membrane protein 17)
- CLPB (ClpB family mitochondrial disaggregase)
- NDST3 (N-deacetylase and N-sulfotransferase 3)
- LIPC (lipase C, hepatic type)
- FBXW2 (F-box and WD repeat domain containing 2)
- ABHD17B (abhydrolase domain containing 17B, depalmitoylase)
- SFR1 (SWI5 dependent homologous recombination repair protein 1)
- RPL28 (ribosomal protein L28)
- ZNF451 (zinc finger protein 451)
- ZNF585B (zinc finger protein 585B)
- OLFML2A (olfactomedin like 2A)
- RBM12B (RNA binding motif protein 12B)
- HAUS5 (HAUS augmin like complex subunit 5)
- ZNF556 (zinc finger protein 556)
- NFATC2 (nuclear factor of activated T cells 2)
- TPM3 (tropomyosin 3)
- TAF8 (TATA-box binding protein associated factor 8)
- METTL14 (methyltransferase 14, N6-adenosine-methyltransferase non-catalytic subunit)
- PDCL3 (phosducin like 3)
- SLC24A4 (solute carrier family 24 member 4)
- CYP20A1 (cytochrome P450 family 20 subfamily A member 1)
- GLRX2 (glutaredoxin 2)
- PREX2 (phosphatidylinositol-3,4,5-trisphosphate dependent Rac exchange factor 2)
- CENPN (centromere protein N)
- ZNF581 (zinc finger protein 581)
- PPEF2 (protein phosphatase with EF-hand domain 2)

Weak evidence from HITS-CLIP, PMID 24906430 (2):
TBC1D24, NOP14

Weak evidence from HITS-CLIP, PMID 27418678 (7):
KCNJ5 NRIP3 TRAPPC2 STK4 FXN TVP23C KNSTRN

Weak evidence from PAR-CLIP, PMID 20371350 (13):
MRPL12, ALKBH5, LLPH, BZW1, NDUFA7, LRRC3C, NFIX, EMILIN2, CCR4, CDCP1, LSM3, NKAP, ZNF354B

Weak evidence from PAR-CLIP, PMID 21572407 (17):
AHCYL2, BMPR1A, CBY3, DUSP28, ENPP5, ERO1A, GGCX, HASPIN, HDDC2, HOXB3, LUC7L, MCF2L2, NCR3LG1, SELENOH, SLC2A5, SOD2, SYAP1

Weak evidence from PAR-CLIP, PMID 22012620 (8):
ETNK1 PHB2 PLEKHA6 SEPTIN2 TMEM86A UMPS ZBTB49 ZNF620

Weak evidence from PAR-CLIP, PMID 22100165 (4):
SLC25A43, SUSD5, UBE2D3, ZNF554

Weak evidence from PAR-CLIP, PMID 22291592 (1):
- GRK1 (G protein-coupled receptor kinase 1)

Weak evidence from PAR-CLIP, PMID 23446348 (26):
- CHST6 (carbohydrate sulfotransferase 6)
- NPAP1 (nuclear pore associated protein 1)
- PRPS1L1 (phosphoribosyl pyrophosphate synthetase 1 like 1)
- FAAH (fatty acid amide hydrolase)
- ZNF747 (zinc finger protein 747)
- NKRF (NFKB repressing factor)
- SERTAD3 (SERTA domain containing 3)
- SPTBN2 (spectrin beta, non-erythrocytic 2)
- USP46 (ubiquitin specific peptidase 46)
- ZNF100 (zinc finger protein 100)
- STMN1 (stathmin 1)
- HACD2 (3-hydroxyacyl-CoA dehydratase 2)
- POLR1D (RNA polymerase I and III subunit D)
- SPPL2A (signal peptide peptidase like 2A)
- CENPQ (centromere protein Q)
- PROM2 (prominin 2)
- GTF3C6 (general transcription factor IIIC subunit 6)
- MRM3 (mitochondrial rRNA methyltransferase 3)
- PSD3 (pleckstrin and Sec7 domain containing 3)
- IGF1 (insulin like growth factor 1)
- CBS (cystathionine beta-synthase)
- SMC5 (structural maintenance of chromosomes 5)
- SLC30A5 (solute carrier family 30 member 5)
- MRPS16 (mitochondrial ribosomal protein S16)
- ZNF431 (zinc finger protein 431)
- TIAL1 (TIA1 cytotoxic granule associated RNA binding protein like 1)

Weak evidence from PAR-CLIP, PMID 23592263 (174):
BCAS4, TIMM8A, ZNF527, MTMR10, FADS1, NCKAP1, MSANTD2, VPS35, RAB15, PSME3, KIAA0513, KLHL25, HSD3B7, GDE1, WNT7B, DNM2, GUF1, RHD, BTRC, VMA21, ZNF394, GM2A, TANGO2, SRGAP1, PFAS,
NMNAT1, ZNF610, MAPK1, EMC7, ACSF2, NACC1, SNAP23, DDX39B, SHCBP1, UCK2, SKIL, MARK2, RNF144B, SHISA6, DDX52, MIDN, MYBL1, SGPP2, KRR1, DPM2, TMED10, METTL1, ZNF710, RPL22L1, BAMBI,
SLFN12L, SLC29A1, KLF13, ZNF669, ZNF490, RRM1, LONRF1, MRRF, TEDDM1, SUV39H1, KBTBD12, TRAF5, GON7, AHR, GBA2, ZNF788P, ERGIC2, MTFMT, FBXO44, SIKE1, TIPIN, P2RY2, PAPOLA, KLF2, VASH1,
CYP2C19, RAB40C, GSR, KCNK6, HDLBP, BKGD, HNRNPUL1, HERPUD1, PPARA, HDGF, MDM4, ZNF212, KREMEN1, NECAB3, PHF12, TTC39B, EIF4EBP1, GABPB1, TMEM109, RBBP8, VCP, ACSBG1, TBL1XR1, TCEA3, UGGT1,
ZNF324B, POFUT1, UNK, SLC27A1, PTPN14, TBC1D19, NF2, PACSIN1, APOBEC3F, RAB2A, VPS52, DCPS, CCDC125, UPK2, ZNF17, PRSS45P, HIF3A, PPP2R2B, SLC35E3, GXYLT2, ADD2, RSKR, GRSF1, CRKL, APAF1,
NEDD4L, MCRIP1, BBC3, EVI5L, MTHFD2, CARD8, UBE2F, NLRP6, KIF5A, SNRPD3, SGPL1, EEF1A1, MKNK2, RFTN2, CTDSP2, HECTD3, MYADM, NCOR2, CDCA8, NID1, TTLL1, CASKIN1, PPM1L, ACTR1A, TMEM63A,
PIK3C2B, ATP6V0A2, AOC3, CCNF, PPIF, TRPM7, RPRD2, SMARCD1, GNAS, HSP90B1, ABCF1, NOA1, FAM3C, ASPH, EGF, ALG8, MFRP, MTDH, GNS, CERS1, CA6, CACNA2D2, ZNF844, PNPLA6

Weak evidence from PAR-CLIP, PMID 23708386 (1):
AREL1

Weak evidence from PAR-CLIP, PMID 24398324 (4):
BTG2 GIGYF1 KRT8 SMAD7

Weak evidence from PAR-CLIP, PMID 26701625 (85):
ACBD5 AP2M1 AP2S1 APOBEC3C ATP8B2 BCL2L2-PABPN1 C11orf98 CBX2 CD180 CD3G CLEC17A DDR1 DR1 DUSP4 EHD2 EIF1AD FAM53C FAT3 FBXL18 FOSL1 GNB1 GPATCH3 GTF2F1 H1-0 H2AC11
HMGA1 HOOK3 HP1BP3 HSPG2 INTS3 IRGQ KIF21B KLHDC10 KMT2B LARP1 LASP1 MAP3K3 MCM5 MLF2 MPP2 MRO MTPAP NANP NPR1 NPTXR NRBP1 NUDT8 NUGGC ORAI2 PABPN1
PCDHB16 PHACTR4 PHF7 PIGO PIGW PIK3CD PLCD3 PLEC PPP1R1C PPP2R2A PRPS1 RABL2A RABL2B RUSF1 S100A16 SFN SLC36A2 SLC39A11 SLC7A5 SLC9A7 SLX4 SMC1A SRF SRSF1 SUPT4H1
TMEM41B TMEM51 TNFRSF10A TNPO2 TNRC6B TOMM40 TRIM6 TYRO3 ZNF584 ZNF749

Weak evidence from PAR-CLIP, PMID 27292025 (166):
QTRT2, ARPP19, CHP1, CRPPA, BCL2L11, IDE, GPR63, RNF125, TXNDC16, MYOM2, PROSER2, PDE7A, TMEM33, YES1, RBM28, GPALPP1, SPATS2L, GAPVD1, USP6NL, COLGALT1, MED17, ARGFX, RAB5B, ZBTB8A, GINM1,
SELENON, SFXN3, SGTB, CHMP1B, DCPH1, KRTAP9-6, KIF3A, PTCD2, ATOH8, FUT1, KCNE4, PRECSIT, ZNF460, SH3RF2, MAGI3, HACE1, IREB2, PTGES3L, CGNL1, TRMT2B, TNFSF15, MAST3, COTL1, TPGS1, MELK,
RESF1, GARIN1A, NUCB1, GJC1, SHMT1, ZNF440, RASSF9, TCF23, MPZL3, MDM2, ZNF101, OPRK1, RGS9BP, TMEM154, USP9X, OCLN, CFAP97D1, DENND2C, PLEKHG2, CYP51A1, SFXN2, ZSCAN22, MAPK1IP1L, ZNF764, TANK,
NCAPG2, ZNF780B, SOX12, TGIF1, RASSF2, TXNL4B, LAT2, SESN1, ZNF878, POU2F3, RANBP6, SCO1, ZFAND5, POFUT2, VCAM1, LPXN, GCNT3, ATF7IP, ITGAX, ZNF713, ATM, ZYG11A, RFLNB, MISO1, SNRNP35,
ANKMY1, FOXK1, HELZ, FLCN, TRAPPC2B, TTC39C, ABCB7, NT5DC3, ZDHHC24, LIPG, HMX3, C1GALT1C1, TMEM44, CDR1, FAM241A, SLC25A16, CEP97, IMP4, TNNI1, SSBP2, TBCCD1, ERN1, ATP5F1A, BLOC1S5, DYNC1LI2,
VENTX, PPM1K, ZNF35, ZNF124, CTH, PLEKHG3, CSE1L, TMEM169, NANOG, ZNF280C, CYP8B1, RTL8C, C3, LPIN3, GNPTAB, PPFIBP1, EXOSC2, ZNF107, ETV7, IRAK2, ZCCHC4, RRP15, INAFM1, RBM4B, TAT,
SLC41A2, PRIM1, COLCA1, PHLPP2, DNTTIP2, MRPS23, HEXA, VPS53, PPP1R3G, S1PR2, ESCO1, WNT8B, CDC42EP4, PTGR2, RBMS2, SLC30A10

microRNA: hsa-miR-4459
